Organism: Bacillus subtilis 168
Source: SubtiWiki

Repressed targets (12):
Operon trpE-trpD-trpC-trpF-trpB-trpA
  - trpE (BSU_22680), anthranilate synthase (subunit I): transcription termination
  - trpD (BSU_22670), anthranilate phosphoribosyltransferase: transcription termination
  - trpC (BSU_22660), indole-3-glycerol-phosphate synthase: transcription termination
  - trpF (BSU_22650), phosphoribosylanthranilate isomerase: transcription termination
  - trpB (BSU_22640), tryptophan synthase (beta subunit): transcription termination
  - trpA (BSU_22630), tryptophan synthase (alpha subunit): transcription termination
Operon trpE-trpD-trpC-trpF-trpB-trpA-hisC-tyrA-aroE
  - hisC (BSU_22620), histidinol-phosphate aminotransferase / tyrosine and phenylalanine aminotransferase: transcription termination
  - tyrA (BSU_22610), prephenate dehydrogenase: transcription termination
  - aroE (BSU_22600), 5-enolpyruvyl-shikimate-3-phosphate (EPSP) synthase: transcription termination
- pabA (BSU_00750), para-aminobenzoate synthase (subunit B)/ anthranilate synthase (subunit II) glutamine amidotransferase (subunit B) and anthranilate synthase (subunit II): translation inhibition
- trpP (BSU_10010), S protein of tryptophan ECF transporter: translation inhibition
- ycbK (BSU_02540), unknown: translation inhibition

Regulon: mtrB regulon
tryptophan operon RNA-binding attenuation protein (TRAP)
Regulator gene: tryptophan operon RNA-binding attenuation protein (TRAP)
Function: regulation of tryptophan biosynthesis(and translation) attenuation in the trp operon;repression of the folate operon
Locus: BSU_22770
